Organism: Homo sapiens

Complexes listed under this subunit:
- [this subunit], NPR3 x2 [PDB; PDB:1yk1]

Subunit: NPPB